dehydroeffusol
Homo sapiens, Comparative Toxicogenomics Database, MeSH C573784

Dehydroeffusol results in decreased expression of mRNA:
- CDH5, CTNNB1, MMP2 (PMID 25982451)

Dehydroeffusol results in decreased expression of protein:
- CDH5, CTNNB1, MMP2 (PMID 25982451)

Dehydroeffusol results in decreased phosphorylation of protein:
- MAPK1, MAPK3 (PMID 25982451)

Dehydroeffusol results in decreased activity of protein:
- MMP2 (PMID 25982451)

Effects on cell and tissue processes:
- dehydroeffusol results in decreased blood vessel development, in Stomach, Cell Line, Tumor (PMID 25982451)
- dehydroeffusol results in decreased cell adhesion, in Stomach, Cell Line, Tumor (PMID 25982451)
- dehydroeffusol results in decreased cell migration, in Stomach, Cell Line, Tumor (PMID 25982451)
- dehydroeffusol results in decreased cell population proliferation, in Stomach, Cell Line, Tumor (PMID 25982451)
